Reaction: bisanhydrobacterioruberin + a reduced two electron carrier = dihydrobisanhydrobacterioruberin + Acceptor
Not balanced or not checked.

The same reaction in each source database:
- MetaCyc: dihydrobisanhydrobacterioruberin + an oxidized electron carrier => bisanhydrobacterioruberin + a reduced two electron carrier
- ModelSEED: Acceptor + dihydrobisanhydrobacterioruberin = Donor-H2 + 2,2'-bis-(3-methylbut-2-enyl)-3,4,3',4'-tetradehydro-1,2,1',2'-tetrahydro-psi,psi-carotene-1,1-diol

Names: 1-hydroxy-2-isopentenylcarotenoid 3,4-desaturase
EC numbers: 1.3.99.37 (1-hydroxy-2-isopentenylcarotenoid 3,4-desaturase)
Source identifiers: MetaCyc RXN-16704, ModelSEED rxn42293
MetaNetX MNXR120307
